OptFlux repository model iCA1273: Lipopolysaccharide Biosynthesis Recycling
Organism: an organism that the file does not name
83 reactions and 44 genes.

1. ADP D glycero D manno heptose epimerase (AGMHE), EC 5.1.3.20
   ADP D glycero D manno heptose -> ADP L glycero D manno heptose  (cytosol)
   Genes: ECW_m3897

2. enterobacterial common antigen transferase flippase cytoplasm to periplasm (ECAtpp)
   Undecaprenyl diphospho N acetylglucosamine N acetylmannosaminuronate N acetamido 4 6 dideoxy D galactose [cytosol] -> Undecaprenyl diphospho N acetylglucosamine N acetylmannosaminuronate N acetamido 4 6 dideoxy D galactose [periplasm]
   Genes: ECW_m4090

3. enterobacterial common antigen polymerase periplasm (ECAP1pp)
   2 Undecaprenyl diphospho N acetylglucosamine N acetylmannosaminuronate N acetamido 4 6 dideoxy D galactose -> enterobacterial common antigen x2 undecaprenyl diphosphate + H+ + Undecaprenyl diphosphate  (periplasm)
   Genes: ECW_m4092 and ECW_m4083

4. enterobacterial common antigen polymerase periplasm (ECAP2pp)
   enterobacterial common antigen x2 undecaprenyl diphosphate + Undecaprenyl diphospho N acetylglucosamine N acetylmannosaminuronate N acetamido 4 6 dideoxy D galactose -> enterobacterial common antigen x3 undecaprenyl diphosphate + H+ + Undecaprenyl diphosphate  (periplasm)
   Genes: ECW_m4092 and ECW_m4083

5. enterobacterial common antigen polymerase periplasm (ECAP3pp)
   enterobacterial common antigen x3 undecaprenyl diphosphate + Undecaprenyl diphospho N acetylglucosamine N acetylmannosaminuronate N acetamido 4 6 dideoxy D galactose -> enterobacterial common antigen x4 undecaprenyl diphosphate + H+ + Undecaprenyl diphosphate  (periplasm)
   Genes: ECW_m4092 and ECW_m4083

6. Endotoxin Synthesis phosphorylase (EDTXSF1)
   KDO 2 lipid A (lipaA_p) + Undecaprenyl diphosphate -> KDO 2 lipid A with 1 diphosphate + Undecaprenyl phosphate  (periplasm)
   Genes: ECW_m2376

7. Endotoxin Synthesis lipid A Structures (EDTXS_core)
   0.6267 KDO 2 lipid A (lipaA_p) + 0.05 KDO 2 lipid A with laurate + 0.3133 KDO 2 lipid A with 1 diphosphate -> KDO 2 lipid A (lipa_p)  (periplasm)

8. phosphoethanolamine transferase c C161 (PETNT161pp)
   KDO 2 lipid A (lipa_p) + phosphatidylethanolamine dihexadec 9enoyl n C16 1 -> 1 2 Diacyl sn glycerol dihexadec 9 enoyl n C16 1 + phosphoethanolamine KDO 2 lipid A (enlipa_p)  (periplasm)
   Genes: ECW_m3813

9. phosphoethanolamine transferase c C161 (PETNT181pp)
   KDO 2 lipid A (lipa_p) + phosphatidylethanolamine dioctadec 11 enoyl n C18 1 -> 1 2 Diacyl sn glycerol dioctadec 11 enoyl n C18 1 + phosphoethanolamine KDO 2 lipid A (enlipa_p)  (periplasm)
   Genes: ECW_m3813

10. undecaprenyl phosphate transport cytoplasm to periplasm (UDCPPtppi)
   Undecaprenyl phosphate [periplasm] -> Undecaprenyl phosphate [cytosol]

11. undecaprenyl phosphate L Ara4FN transferase (UPLA4FNT)
   Undecaprenyl phosphate + uridine 5'' diphospho {beta} 4 deoxy 4 formamido L arabinose -> undecaprenyl phosphate 4 amino 4 formyl L arabinose + UDP  (cytosol)
   Genes: ECW_m2445

12. undecaprenyl phosphate L Ara4FN formylase (UPLA4FNF)
   H2O + undecaprenyl phosphate 4 amino 4 formyl L arabinose -> Formate + undecaprenyl phosphate 4 amino 4 deoxy L arabinose  (cytosol)
   Genes: ECW_m2447

13. transport cytoplasm to periplasm (ULA4Ntppi)
   undecaprenyl phosphate 4 amino 4 deoxy L arabinose [cytosol] -> undecaprenyl phosphate 4 amino 4 deoxy L arabinose [periplasm]
   Genes: ECW_m2449 and ECW_m2450

14. 4 amino 4 deoxy L arabinotransferase LPS lipid A modification periplasmic face of membrane (LA4NTpp)
   core oligosaccharide lipid A with abundances (colipa_p) + undecaprenyl phosphate 4 amino 4 deoxy L arabinose -> 4 Amino 4 deoxy L arabinose modified core oligosaccharide lipid A (acolipa_p) + Undecaprenyl phosphate  (periplasm)
   Genes: ECW_m2448

15. Endotoxin Synthesis phosphorylase (EDTXSCOF1)
   core oligosaccharide lipid A + Undecaprenyl diphosphate -> core oligosaccharide lipid A with 1' diphosphate + Undecaprenyl phosphate  (periplasm)
   Genes: ECW_m2376

16. Endotoxin Synthesis lipid A Structures (EDTXSCOF)
   0.6267 core oligosaccharide lipid A + 0.05 core oligosaccharide lipid A with laurate + 0.3133 core oligosaccharide lipid A with 1' diphosphate -> core oligosaccharide lipid A with abundances (colipa_p)  (periplasm)

17. 3 deoxy D manno octulosonic acid 8 phosphate synthase (KDOPS), EC 2.5.1.55
   D Arabinose 5 phosphate + H2O + Phosphoenolpyruvate -> 3 Deoxy D manno octulosonate 8 phosphate + Phosphate  (cytosol)
   Genes: ECW_m1301

18. 3 deoxy manno octulosonate 8 phosphatase (KDOPP), EC 3.1.3.45
   H2O + 3 Deoxy D manno octulosonate 8 phosphate -> 3 Deoxy D manno 2 octulosonate + Phosphate  (cytosol)
   Genes: ECW_m3470

19. 3 deoxy manno octulosonate cytidylyltransferase (KDOCT2), EC 2.7.7.38
   CTP + 3 Deoxy D manno 2 octulosonate -> CMP 3 deoxy D manno octulosonate + Diphosphate  (cytosol)
   Genes: ECW_m1028

20. 3 deoxy D manno octulosonic acid transferase (MOAT), EC 2.4.99.12
   CMP 3 deoxy D manno octulosonate + 2 3 2'3' Tetrakis beta hydroxymyristoyl D glucosaminyl 1 6 beta D glucosamine 1 4' bisphosphate -> CMP + H+ + KDO lipid IV A  (cytosol)
   Genes: ECW_m3909

21. 3 deoxy D manno octulosonic acid transferase (MOAT2), EC 2.4.99.13
   CMP 3 deoxy D manno octulosonate + KDO lipid IV A -> CMP + H+ + KDO 2 lipid IV A  (cytosol)
   Genes: ECW_m3909

22. Endotoxin Synthesis lauroyl transferase (EDTXS1), EC 2.3.1.241
   Dodecanoyl ACP n C12 0ACP + KDO 2 lipid IV A -> acyl carrier protein + KDO 2 lipid IV A with laurate  (cytosol)
   Genes: ECW_m1161

23. UDP N acetylglucosamine acyltransferase (UAGAAT), EC 2.3.1.129
   R 3 Hydroxytetradecanoyl [acyl carrier protein] + UDP N acetyl D glucosamine <-> acyl carrier protein + UDP 3 O 3 hydroxytetradecanoyl N acetylglucosamine  (cytosol)
   Genes: ECW_m1202 and ECW_m0177

24. UDP 3 O acetylglucosamine deacetylase (UHGADA), EC 3.5.1.108
   H2O + UDP 3 O 3 hydroxytetradecanoyl N acetylglucosamine -> Acetate + UDP 3 O 3 hydroxytetradecanoyl D glucosamine  (cytosol)
   Genes: ECW_m0095

25. UDP 3 O 3 hydroxymyristoyl glucosamine acyltransferase (U23GAAT), EC 2.3.1.191
   R 3 Hydroxytetradecanoyl [acyl carrier protein] + UDP 3 O 3 hydroxytetradecanoyl D glucosamine -> acyl carrier protein + H+ + UDP 2 3 bis 3 hydroxytetradecanoyl glucosamine  (cytosol)
   Genes: ECW_m0175

26. Lipid A disaccaride synthase (LPADSS), EC 2.4.1.182
   2 3 Bis 3 hydroxytetradecanoyl beta D glucosaminyl 1 phosphate + UDP 2 3 bis 3 hydroxytetradecanoyl glucosamine -> H+ + Lipid A Disaccharide + UDP  (cytosol)
   Genes: ECW_m0178

27. Tetraacyldisaccharide 4 kinase (TDSK), EC 2.7.1.130
   ATP + Lipid A Disaccharide -> ADP + H+ + 2 3 2'3' Tetrakis beta hydroxymyristoyl D glucosaminyl 1 6 beta D glucosamine 1 4' bisphosphate  (cytosol)
   Genes: ECW_m1025

28. lipid IVa transport (LIP4Atppi)
   2 3 2'3' Tetrakis beta hydroxymyristoyl D glucosaminyl 1 6 beta D glucosamine 1 4' bisphosphate [cytosol] -> 2 3 2'3' Tetrakis beta hydroxymyristoyl D glucosaminyl 1 6 beta D glucosamine 1 4' bisphosphate (lipidA_p) [periplasm]
   Genes: ECW_m3785 or ECW_m1024

29. phosphoethanolamine transferase c C16 1 (PETNLA161pp)
   2 3 2'3' Tetrakis beta hydroxymyristoyl D glucosaminyl 1 6 beta D glucosamine 1 4' bisphosphate (lipidA_p) + phosphatidylethanolamine dihexadec 9enoyl n C16 1 -> 1 2 Diacyl sn glycerol dihexadec 9 enoyl n C16 1 + 1' Phosphoethanolamin lipidIVa (enlipidA_p)  (periplasm)
   Genes: ECW_m3813

30. phosphoethanolamine lipid IVa transport via vector periplasm to extracellular (ENLIPIDAt1ex)
   1' Phosphoethanolamin lipidIVa (enlipidA_p) + periplasmic lipid A binding protein -> 1' Phosphoethanolamin lipidIVa (enlipidA_LptA_p)  (periplasm)
   Genes: (ECW_m3473 and ECW_m4621 and ECW_m4622) or (ECW_m3473 and ECW_m4621 and ECW_m4622 and ECW_m3471)

31. phosphoethanolamine lipid IVa transport via vector periplasm to extracellular (ENLIPIDAt2ex)
   1' Phosphoethanolamin lipidIVa (enlipidA_LptA_p) [periplasm] -> 1' Phosphoethanolamin lipidIVa [extra_organism] + periplasmic lipid A binding protein [periplasm]
   Genes: ECW_m0054 and ECW_m0695

32. diphosphoethanolamine lipid IVa transport via vector periplasm to extracellular (14DENLIPIDAt1ex)
   1' 4' bisphosphoethanolamin lipidIVa (14denlipidA_p) + periplasmic lipid A binding protein -> 1' 4' bisphosphoethanolamin lipidIVa (14denlipidA_LptA_p)  (periplasm)
   Genes: (ECW_m3473 and ECW_m4621 and ECW_m4622) or (ECW_m3473 and ECW_m4621 and ECW_m4622 and ECW_m3471)

33. diphosphoethanolamine lipid IVa transport via vector periplasm to extracellular (14DENLIPIDAt2ex)
   1' 4' bisphosphoethanolamin lipidIVa (14denlipidA_LptA_p) [periplasm] -> 1' 4' bisphosphoethanolamin lipidIVa [extra_organism] + periplasmic lipid A binding protein [periplasm]
   Genes: ECW_m0054 and ECW_m0695

34. phosphoethanolamine transferase c C16 1 (PETNENLA161pp)
   1' Phosphoethanolamin lipidIVa (enlipidA_p) + phosphatidylethanolamine dihexadec 9enoyl n C16 1 -> 1 2 Diacyl sn glycerol dihexadec 9 enoyl n C16 1 + 1' 4' bisphosphoethanolamin lipidIVa (14denlipidA_p)  (periplasm)
   Genes: ECW_m3813

35. phosphoethanolamine transferase c C18 1 (PETNENLA181pp)
   1' Phosphoethanolamin lipidIVa (enlipidA_p) + phosphatidylethanolamine dioctadec 11 enoyl n C18 1 -> 1 2 Diacyl sn glycerol dioctadec 11 enoyl n C18 1 + 1' 4' bisphosphoethanolamin lipidIVa (14denlipidA_p)  (periplasm)
   Genes: ECW_m3813

36. Lipa core abundances (LIPAcore)
   0.625 2 3 2'3' Tetrakis beta hydroxymyristoyl D glucosaminyl 1 6 beta D glucosamine 1 4' bisphosphate (lipidA_p) + 0.375 1' Phosphoethanolamin lipidIVa (enlipidA_p) -> 2 3 2'3' Tetrakis beta hydroxymyristoyl D glucosaminyl 1 6 beta D glucosamine 1 4' bisphosphate (lipidA_core_p)  (periplasm)

37. phosphoethanolamine transferase c C18 1 (PETNLA181pp)
   2 3 2'3' Tetrakis beta hydroxymyristoyl D glucosaminyl 1 6 beta D glucosamine 1 4' bisphosphate (lipidA_p) + phosphatidylethanolamine dioctadec 11 enoyl n C18 1 -> 1 2 Diacyl sn glycerol dioctadec 11 enoyl n C18 1 + 1' Phosphoethanolamin lipidIVa (enlipidA_p)  (periplasm)
   Genes: ECW_m3813

38. UDP sugar hydrolase (USHD), EC 3.6.1.54
   H2O + UDP 2 3 bis 3 hydroxytetradecanoyl glucosamine -> 2 H+ + 2 3 Bis 3 hydroxytetradecanoyl beta D glucosaminyl 1 phosphate + UMP  (cytosol)
   Genes: ECW_m0595 and ECW_m4270

39. Endotoxin Synthesis myristoyl transferase (EDTXSA1)
   KDO 2 lipid IV A with laurate + Myristoyl ACP n C14 0ACP -> acyl carrier protein + KDO 2 lipid A  (cytosol)
   Genes: ECW_m2030

40. lipidA A Structure transport via ABC system periplasm (LIPAAabcpp)
   ATP [cytosol] + H2O [cytosol] + KDO 2 lipid A [cytosol] -> ADP [cytosol] + H+ [cytosol] + KDO 2 lipid A (lipaA_p) [periplasm] + Phosphate [cytosol]
   Genes: ECW_m1024

41. Endotoxin Synthesis phosphotransferase n C12 0 (EDTXSF120)
   KDO 2 lipid A (lipaA_p) + 1 2 didodecanoyl sn glycerol 3 phosphate -> KDO 2 lipid A with 1 diphosphate + 1 2 Diacyl sn glycerol didodecanoyl n C12 0  (periplasm)
   Genes: ECW_m2376

42. Endotoxin Synthesis phosphotransferase n C14 0 (EDTXSF140)
   KDO 2 lipid A (lipaA_p) + 1 2 ditetradecanoyl sn glycerol 3 phosphate -> KDO 2 lipid A with 1 diphosphate + 1 2 Diacyl sn glycerol ditetradecanoyl n C14 0  (periplasm)
   Genes: ECW_m2376

43. Endotoxin Synthesis phosphotransferase n C14 1 (EDTXSF141)
   KDO 2 lipid A (lipaA_p) + 1 2 ditetradec 7 enoyl sn glycerol 3 phosphate -> KDO 2 lipid A with 1 diphosphate + 1 2 Diacyl sn glycerol ditetradec 7 enoyl n C14 1  (periplasm)
   Genes: ECW_m2376

44. Endotoxin Synthesis phosphotransferase n C16 0 (EDTXSF160)
   KDO 2 lipid A (lipaA_p) + 1 2 dihexadecanoyl sn glycerol 3 phosphate -> KDO 2 lipid A with 1 diphosphate + 1 2 Diacyl sn glycerol dihexadecanoyl n C16 0  (periplasm)
   Genes: ECW_m2376

45. Endotoxin Synthesis phosphotransferase n C16 1 (EDTXSF161)
   KDO 2 lipid A (lipaA_p) + 1 2 dihexadec 9 enoyl sn glycerol 3 phosphate -> KDO 2 lipid A with 1 diphosphate + 1 2 Diacyl sn glycerol dihexadec 9 enoyl n C16 1  (periplasm)
   Genes: ECW_m2376

46. Endotoxin Synthesis phosphotransferase n C18 0 (EDTXSF180)
   KDO 2 lipid A (lipaA_p) + 1 2 dioctadecanoyl sn glycerol 3 phosphate -> KDO 2 lipid A with 1 diphosphate + 1 2 Diacyl sn glycerol dioctadecanoyl n C18 0  (periplasm)
   Genes: ECW_m2376

47. Endotoxin Synthesis phosphotransferase n C18 1 (EDTXSF181)
   KDO 2 lipid A (lipaA_p) + 1 2 dioctadec 11 enoyl sn glycerol 3 phosphate -> KDO 2 lipid A with 1 diphosphate + 1 2 Diacyl sn glycerol dioctadec 11 enoyl n C18 1  (periplasm)
   Genes: ECW_m2376

48. heptosyltransferase I LPS core synthesis (HEPTA1)
   ADP L glycero D manno heptose + KDO 2 lipid A -> ADP + H+ + heptosyl kdo2 lipidA  (cytosol)
   Genes: ECW_m3899

49. heptosyltransferase II LPS core synthesis (HEPTA2)
   ADP L glycero D manno heptose + heptosyl kdo2 lipidA -> ADP + H+ + heptosyl heptosyl kdo2 lipidA  (cytosol)
   Genes: ECW_m3898

50. LPS heptose kinase I LPS core synthesis (HEPKA1)
   ATP + heptosyl heptosyl kdo2 lipidA -> ADP + H+ + phospho heptosyl heptosyl kdo2 lipidA  (cytosol)
   Genes: ECW_m3906

51. Endotoxin Synthesis lauroyl transferase (EDTXSB1)
   KDO 2 lipid IV A with laurate + Dodecanoyl ACP n C12 0ACP -> acyl carrier protein + KDO 2 lipid A with laurate  (cytosol)
   Genes: ECW_m2030

52. heptosyltransferase I LPS core synthesis (HEPTB1)
   ADP L glycero D manno heptose + KDO 2 lipid A with laurate -> ADP + H+ + heptosyl kdo2 lipidA with laurate  (cytosol)
   Genes: ECW_m3899

53. heptosyltransferase II LPS core synthesis (HEPTB2)
   ADP L glycero D manno heptose + heptosyl kdo2 lipidA with laurate -> ADP + H+ + heptosyl heptosyl kdo2 lipidA with laurate  (cytosol)
   Genes: ECW_m3898

54. LPS heptose kinase I LPS core synthesis (HEPKB1)
   ATP + heptosyl heptosyl kdo2 lipidA with laurate -> ADP + H+ + phospho heptosyl heptosyl kdo2 lipidA with laurate  (cytosol)
   Genes: ECW_m3906

55. Endotoxin Synthesis palmitoleoyl ACP (EDTXS3)
   cis hexadec 9 enoyl [acyl carrier protein] n C16 1 + KDO 2 lipid IV A -> acyl carrier protein + KDO 2 lipid IV A with palmitoleoyl  (cytosol)
   Genes: ECW_m2611

56. Endotoxin Synthesis myristoyl transferase (EDTXS4)
   KDO 2 lipid IV A with palmitoleoyl + Myristoyl ACP n C14 0ACP -> acyl carrier protein + cold adapted KDO 2 lipid A  (cytosol)
   Genes: ECW_m2030

57. lipid cold A transport via ABC system periplasm (LIPACabcpp)
   ATP [cytosol] + H2O [cytosol] + cold adapted KDO 2 lipid A [cytosol] -> ADP [cytosol] + H+ [cytosol] + cold adapted KDO 2 lipid A (lipa_cold_p) [periplasm] + Phosphate [cytosol]
   Genes: ECW_m1024

58. core oligosaccharide lipid Ahexadecanoate transferase n C160 extracellular membrane (LIPAHT2ex)
   core oligosaccharide lipid A with abundances (colipa_e) + H+ + Hexadecanoate n C16 0 -> H2O + hepta acylated core oligosaccharide lipid A E. coli  (extra_organism)
   Genes: ECW_m0677

59. sedoheptulose 7 phosphate isomerase (S7PI), EC 5.3.1.28
   Sedoheptulose 7 phosphate -> D Glycero D manno heptose 7 phosphate  (cytosol)
   Genes: ECW_m0242

60. D glycero D manno heptose 7 phosphate kinase (GMHEPK)
   ATP + D Glycero D manno heptose 7 phosphate -> ADP + D Glycero D manno heptose 1 7 bisphosphate + H+  (cytosol)
   Genes: ECW_m3319

61. D glycero D manno heptose 1 7 bisphosphate phosphatase (GMHEPPA)
   D Glycero D manno heptose 1 7 bisphosphate + H2O -> D Glycero D manno heptose 1 phosphate + Phosphate  (cytosol)
   Genes: ECW_m0197

62. D glycero D manno hepose 1 phosphate adenyltransferase (GMHEPAT), EC 2.7.7.70
   ATP + D Glycero D manno heptose 1 phosphate + H+ -> ADP D glycero D manno heptose + Diphosphate  (cytosol)
   Genes: ECW_m3319

63. UDP glucuronate C 4 decarboxylase (UDPGDC), EC 1.1.1.305
   NAD+ + UDP D glucuronate -> CO2 + Nicotinamide adenine dinucleotide reduced + UDP 4 keto pyranose  (cytosol)
   Genes: ECW_m2446

64. UDP 4 ketopentoseUDP 4 amino 4 deoxy L arabinose aminotransferase (UDPKAAT), EC 2.6.1.87
   L Glutamate + UDP 4 keto pyranose <-> 2 Oxoglutarate + uridine 5'' diphospho {beta} 4 deoxy 4 amino L arabinose  (cytosol)
   Genes: ECW_m2444

65. UDP L Ara4N formyltransferase (ULA4NFT), EC 2.1.2.13
   10 Formyltetrahydrofolate + uridine 5'' diphospho {beta} 4 deoxy 4 amino L arabinose -> H+ + 5 6 7 8 Tetrahydrofolate + uridine 5'' diphospho {beta} 4 deoxy 4 formamido L arabinose  (cytosol)
   Genes: ECW_m2446

66. Lipid IVa transport via vector periplasm to extracellular (LIPIDAt2ex)
   2 3 2'3' Tetrakis beta hydroxymyristoyl D glucosaminyl 1 6 beta D glucosamine 1 4' bisphosphate (lipidA_LptA_p) [periplasm] -> 2 3 2'3' Tetrakis beta hydroxymyristoyl D glucosaminyl 1 6 beta D glucosamine 1 4' bisphosphate [extra_organism] + periplasmic lipid A binding protein [periplasm]
   Genes: ECW_m0054 and ECW_m0695

67. core oligosaccharide lipid IVa hexadecanoate transferase n C16 0 extracellular membrane (LIPAHT3ex)
   2 3 2'3' Tetrakis beta hydroxymyristoyl D glucosaminyl 1 6 beta D glucosamine 1 4' bisphosphate + H+ + Hexadecanoate n C16 0 -> H2O + Lipid IVa with palmitoyl  (extra_organism)

68. Lipid IVa core transport via vector periplasm to extracellular (LIPIDACOt2ex)
   2 3 2'3' Tetrakis beta hydroxymyristoyl D glucosaminyl 1 6 beta D glucosamine 1 4' bisphosphate (lipidA_core_LptA_p) -> 2 3 2'3' Tetrakis beta hydroxymyristoyl D glucosaminyl 1 6 beta D glucosamine 1 4' bisphosphate (lipidA_core_e) + periplasmic lipid A binding protein  (periplasm)
   Genes: ECW_m0054 and ECW_m0695

69. Lipid A transport via vector periplasm to extracellular (LIPAt2ex)
   KDO 2 lipid A (lipa_LptA_p) [periplasm] -> KDO 2 lipid A (lipa_e) [extra_organism] + periplasmic lipid A binding protein [periplasm]
   Genes: ECW_m0054 and ECW_m0695

70. Lipid Ahexadecanoate transferase n C160 extracellular membrane (LIPAHTex)
   H+ + Hexadecanoate n C16 0 + KDO 2 lipid A (lipa_e) -> H2O + hepta acylated KDO 2 lipid A  (extra_organism)
   Genes: ECW_m0677

71. phosphoethanolamine Lipid A transport via vector periplasm to extracellular (ENLIPAt2ex)
   phosphoethanolamine KDO 2 lipid A (enlipa_LptA_p) [periplasm] -> phosphoethanolamine KDO 2 lipid A (enlipa_e) [extra_organism] + periplasmic lipid A binding protein [periplasm]
   Genes: ECW_m0054 and ECW_m0695

72. glucosyltransferase I LPS core synthesis (GLCTRA1)
   R1 inner core oligosaccharide lipid A E coli + UDPglucose -> R1 glucosyl inner core oligosaccharide lipid A + H+ + UDP  (cytosol)
   Genes: ECW_m3907

73. core oligosaccharide lipid A transport via ABC system periplasm (COLIPAAabcpp)
   ATP [cytosol] + core oligosaccharide lipid A [cytosol] + H2O [cytosol] -> ADP [cytosol] + core oligosaccharide lipid A [periplasm] + H+ [cytosol] + Phosphate [cytosol]
   Genes: ECW_m1024

74. Endotoxin Synthesis phosphotransferase n C12 0 (EDTXSCOF120)
   core oligosaccharide lipid A + 1 2 didodecanoyl sn glycerol 3 phosphate -> core oligosaccharide lipid A with 1' diphosphate + 1 2 Diacyl sn glycerol didodecanoyl n C12 0  (periplasm)
   Genes: ECW_m2376

75. Endotoxin Synthesis phosphotransferase n C14 0 (EDTXSCOF140)
   core oligosaccharide lipid A + 1 2 ditetradecanoyl sn glycerol 3 phosphate -> core oligosaccharide lipid A with 1' diphosphate + 1 2 Diacyl sn glycerol ditetradecanoyl n C14 0  (periplasm)
   Genes: ECW_m2376

76. Endotoxin Synthesis phosphotransferase n C14 1 (EDTXSCOF141)
   core oligosaccharide lipid A + 1 2 ditetradec 7 enoyl sn glycerol 3 phosphate -> core oligosaccharide lipid A with 1' diphosphate + 1 2 Diacyl sn glycerol ditetradec 7 enoyl n C14 1  (periplasm)
   Genes: ECW_m2376

77. Endotoxin Synthesis phosphotransferase n C16 0 (EDTXSCOF160)
   core oligosaccharide lipid A + 1 2 dihexadecanoyl sn glycerol 3 phosphate -> core oligosaccharide lipid A with 1' diphosphate + 1 2 Diacyl sn glycerol dihexadecanoyl n C16 0  (periplasm)
   Genes: ECW_m2376

78. Endotoxin Synthesis phosphotransferase n C16 1 (EDTXSCOF161)
   core oligosaccharide lipid A + 1 2 dihexadec 9 enoyl sn glycerol 3 phosphate -> core oligosaccharide lipid A with 1' diphosphate + 1 2 Diacyl sn glycerol dihexadec 9 enoyl n C16 1  (periplasm)
   Genes: ECW_m2376

79. Endotoxin Synthesis phosphotransferase n C18 0 (EDTXSCOF180)
   core oligosaccharide lipid A + 1 2 dioctadecanoyl sn glycerol 3 phosphate -> core oligosaccharide lipid A with 1' diphosphate + 1 2 Diacyl sn glycerol dioctadecanoyl n C18 0  (periplasm)
   Genes: ECW_m2376

80. Endotoxin Synthesis phosphotransferase n C18 1 (EDTXSCOF181)
   core oligosaccharide lipid A + 1 2 dioctadec 11 enoyl sn glycerol 3 phosphate -> core oligosaccharide lipid A with 1' diphosphate + 1 2 Diacyl sn glycerol dioctadec 11 enoyl n C18 1  (periplasm)
   Genes: ECW_m2376

81. glucosyltransferase I LPS core synthesis (GLCTRB1)
   R1 inner core oligosaccharide lipid A E coli with laurate + UDPglucose -> R1 glucosyl inner core oligosaccharide lipid A with laurate + H+ + UDP  (cytosol)
   Genes: ECW_m3907

82. core oligosaccharide lipid A transport via ABC system periplasm (COLIPABabcpp)
   ATP [cytosol] + core oligosaccharide lipid A with laurate [cytosol] + H2O [cytosol] -> ADP [cytosol] + core oligosaccharide lipid A with laurate [periplasm] + H+ [cytosol] + Phosphate [cytosol]
   Genes: ECW_m1024

83. cold Lipid A transport via vector periplasm to extracellular (CLIPAt2ex)
   cold adapted KDO 2 lipid A (lipa_cold_LptA_p) [periplasm] -> cold adapted KDO 2 lipid A (lipa_cold_e) [extra_organism] + periplasmic lipid A binding protein [periplasm]
   Genes: ECW_m0054 and ECW_m0695